Organism: Zea mays
Source: GreenCells
Tissue: seedling

Published markers (1):
- Zm00001d006922:  -; https://doi.org/10.1016/j.cell.2021.04.014

Cell type: Guard_mother_cell, seedling
